Automatic matches of the figure's words to Homo sapiens gene names (unchecked): MUC20-OT1, TUBA1B, GABPB1-AS1, MAP3K4, CHN1, CCR6, GALNT1, CBLB, DAPK2, PLP2, ADGRG1, LRRN3, CTLA4, RBPJ, ODF2L, RAP1B, SPOCK2, CD99, BIRC3, PNRC1, SOX4, NAP1L4, TRPS1, PTPN13, METRNL, IFITM1, ARHGEF12, YPEL2, GABARAPL1, SNX9, JUN, TNFAIP3, LAYN, CTSH, IFITM2, LGALS1, CEBPD, CLU, PTMS, IL17F, ANXA1, ITM2C, MTRNR2L12, IL32, MGAT4A, PMEPA1, CXCL13, KLRB1, SLA2, FYN, TIMP1, GBP5, ISG15, F2R, CPM, GZMB, LAG3, ZFP36L2, CD2, RPL36A, TSHZ2, CRIP1, CAPG, ACTG1, BTG1, GNLY, CLEC2B, NRIP3, MMP25, CYSLTR1, CD7, NEAT1, LINC01871, UBC, RPL17, SARAF, IL17RB, TWIST1, TNFSF10, GATA3, SLC5A3, FTH1, RPS26, LMO4, AHNAK, MFHAS1, SOS1, NBAS, CSGALNACT1, SYNE2, LPCAT2, THADA, LONRF2, FANK1, SFXN1, PPDPF, ARHGAP21, PRKX, TGFBR3, B3GALT2, CCRL2, CEBPB, ZFP36, TAGLN2
Automatic matches of the figure's words to Mus musculus gene names (unchecked): Tuba1b, Map3k4, Chn1, Ccr6, Galnt1, Cblb, Dapk2, Plp2, Adgrg1, Lrrn3, Ctla4, Rbpj, Odf2l, Rap1b, Spock2, Cd99, Birc3, Pnrc1, Sox4, Nap1l4, Trps1, Ptpn13, Metrnl, Ifitm1, Arhgef12, Ypel2, Gabarapl1, Snx9, Jun, Tnfaip3, Layn, Ctsh, Ifitm2, Lgals1, Cebpd, Clu, Ptms, Il17f, Anxa1, Itm2c, Mgat4a, Pmepa1, Cxcl13, Klrb1, Sla2, Fyn, Timp1, Gbp5, Isg15, F2r, Cpm, Gzmb, Lag3, Zfp36l2, Cd2, Rpl36a, Tshz2, Crip1, Capg, Actg1, Btg1, Nrip3, Mmp25, Cysltr1, Cd7, Neat1, Ubc, Rpl17, Saraf, Il17rb, Twist1, Tnfsf10, Gata3, Slc5a3, Fth1, Rps26, Lmo4, Ahnak, Mfhas1, Sos1, Nbas, Csgalnact1, Syne2, Lpcat2, Thada, Lonrf2, Fank1, Sfxn1, Ppdpf, Arhgap21, Prkx, Tgfbr3, Ad, Pv, B3galt2, Ccrl2, Cebpb, Zfp36, Tagln2

Caption: A) Transcriptional network (qgraph) for Trm1 AD- and PV- specific genes (). The Fruchterman-Reingold algorithm was used to determine the network layout. Color shading of the gene nodes denotes AD (green) or psoriasis (red)–upregulated genes. Red lines represent positive correlation while blue lines represent negative correlation. Edges and links are shown for the correlation values from scRNA-seq data, with stronger edge intensity or thicker connecting links signifying higher correlation. B) STRING protein-protein network analysis for the same Trm1 AD- and PV- specific genes. Color shading of the nodes denotes AD (green) or psoriasis (red)–specific genes.
Paper: Classification of human chronic inflammatory skin disease based on single-cell immune profiling. Yale Liu, et al. Sci Immunol. ;7(70):eabl9165-eabl9165. PMC9301819, F5
Pathway figure: Atopic dermatitis and Psoriasis vulgaris -specific DEGs segregate discretely based on unbiased pathway and network analysis
